Ortholog: glucose/galactose 1-dehydrogenase (NADP+)
KEGG ortholog K18124
Symbol: gdh2, gdhA
EC: 1.1.1.360

Reactions catalysed:
- D-Galactose + NADP+ <=> D-Galactono-1,5-lactone + NADPH + H+ (R01096)
- D-Glucose + NADP+ <=> D-Glucono-1,5-lactone + NADPH + H+ (R07147)

Pathways:
- Pentose phosphate pathway (map00030)
- Galactose metabolism (map00052)
- Metabolic pathways (map01100)
- Biosynthesis of secondary metabolites (map01110)
- Carbon metabolism (map01200)

Functional classification:
- Enzymes > 1. Oxidoreductases > 1.1  Acting on the CH-OH group of donors > 1.1.1  With NAD+ or NADP+ as acceptor > 1.1.1.360  glucose/galactose 1-dehydrogenase

Cross-references:
- COG: COG1063

References:
- Angelov A et al. Properties of the recombinant glucose/galactose dehydrogenase from the extreme thermoacidophile, Picrophilus torridus. FEBS J 272:1054-62 (2005) doi:10.1111/j.1742-4658.2004.04539.x
